MNXR179493: RXN-7619

Reaction: gibberellin A4 + CO2 (MNXM13) + NADP(+) (MNXM5) = gibberellin A14 (MNXM3604) + O2 (MNXM735438) + NADPH (MNXM738702)
Not balanced or not checked.

The same reaction in each source database:
- ModelSEED rxn30910 (RXN-7619; reac_945): NADPH + O2 + Gibberellin A14 = NADP + CO2 + GA4
